Pathway figure: Protein acetylation regulatory network in mycoplasmas
Paper: Survival strategies of mycoplasmas: the critical role of post-translational modifications. Tingting Li, et al. Front Cell Infect Microbiol. 2025 Nov 26;15(NA). PMC12689956, F2

Caption: Protein acetylation regulatory network in mycoplasmas. The diagram depicts the acetylation-mediated regulation of diverse cellular processes in mycoplasmas. Glucose metabolism generates acetyl-CoA via glycolysis, with key glycolytic enzymes enolase (Eno) and phosphoglycerate kinase (Pgk) undergoing acetylation (marked by red circles with “Ac”). Two N-acetyltransferases, Mpn027 and Mpn114, catalyze the transfer of acetyl groups from acetyl-CoA to lysine residues on target proteins. Major acetylation targets include (Dallo and Baseman, 2000): metabolic enzymes (Eno, Pgk) involved in energy production; (2) translation machinery components (elongation factors EF-Ts and EF-Tu); (3) genetic information processing proteins including DNA gyrase subunit B (GyrB) and RNA polymerase subunit (RpoE); (4) protein homeostasis factors such as the trigger factor chaperone (Tig), GroEL chaperonin, and DnaK chaperone; and (5) membrane-associated adhesins (HMW1, HMW2, and Mpn474) critical for host cell attachment. This widespread acetylation pattern across metabolic, genetic, and virulence-related pathways highlights the central regulatory role of protein acetylation in coordinating cellular processes in genomically minimal mycoplasmas. Created in BioRender. https://BioRender.com
